Type: chemical
Organism: Homo sapiens

Targets:
[this chemical] down-regulates the activity of MTFP1 by chemical inhibition. PMID 41663153

Regulator: padnarsertib
Identifier: CHEBI:756953